3-hydroxyindolin-2-one monooxygenase
Rhea reaction RHEA:31927

Enzyme classification: EC 1.14.14.109, 3-hydroxyindolin-2-one monooxygenase
Equation: 3-hydroxyindolin-2-one + reduced [NADPH--hemoprotein reductase] + O2 = 2-hydroxy-2H-1,4-benzoxazin-3(4H)-one + oxidized [NADPH--hemoprotein reductase] + H2O + H(+)
Participants:
- 3-hydroxyindolin-2-one: CHEBI:28536; formula C8H7NO2, charge 0; SMILES O=C1Nc2ccccc2C1O
- reduced [NADPH--hemoprotein reductase]: GENERIC:11964; reactive part FMNH2 (CHEBI:57618)
- O2 [dioxygen]: CHEBI:15379; formula O2, charge 0; SMILES O=O
- 2-hydroxy-2H-1,4-benzoxazin-3(4H)-one [HBOA]: CHEBI:63559; formula C8H7NO3, charge 0; SMILES O=C1Nc2ccccc2OC1O
- oxidized [NADPH--hemoprotein reductase]: GENERIC:11965; reactive part FMN (CHEBI:58210)
- H2O [water]: CHEBI:15377; formula H2O, charge 0; SMILES O
- H(+) [hydron]: CHEBI:15378; formula H, charge 1; SMILES [H+]
Reaction SMILES (left to right): O=C1NC2=C\C=C/C=C\2C1O.CC1=C(C)C=C2C(=C1)NC1=C(NC(=O)NC1=O)N2C[C@H](O)[C@H](O)[C@H](O)COP(=O)([O-])[O-].O=O>>O=C1NC2=CC=CC=C2OC1O.CC1=C(C)C=C2C(=C1)/N=C1/C(=O)[N-]C(=O)N=C1N2C[C@H](O)[C@H](O)[C@H](O)COP(=O)([O-])[O-].[H]O[H].[H+]
Status: approved, chemically balanced.
Gene Ontology function: GO:0036192 3-hydroxyindolin-2-one monooxygenase activity
Cross-references: MetaCyc RXN-6683; KEGG R07422

Enzymes curated in Swiss-Prot (1 proteins, 1 organisms):
- Zea mays (Maize): CYP71C1, 3-hydroxyindolin-2-one monooxygenase (Q43250; experimental; PMID:11393516, PMID:9235894)

Literature: PMID:11393516, PMID:9235894, PMID:10385992
